15-epi-lipoxin biosynthesis
Source: HumanCyc, through Pathway Commons. Organism: Homo sapiens.
These relations were computed from reaction records, so a cited paper may support only one of the underlying steps.

Relations between its molecules:
hydrogen donor is consumed under control of PTGS2 [PMID 7568157, 12391014, 15753205, 16373578].
arachidonate is consumed under control of PTGS2 [PMID 1907252, 4521806, 4776443, 7568157, 14511332, 16373578].
hydrogen donor is used to produce acceptor [PMID 3107223, 3931955, 6406469, 9378846, 10027795, 11050152 and 4 more]; 15(R)-HETE(1-).
arachidonate is used to produce 15(R)-HETE(1-), acceptor.
PTGS2 controls production of acceptor [PMID 7568157, 12391014, 15753205, 16373578]; 15(R)-HETE(1-) [PMID 7568157].
hydrogen donor reacts with arachidonate.

Genes (1): PTGS2
Small molecules (4): 15(R)-HETE(1-); acceptor; arachidonate; hydrogen donor